Key transduction molecules of ErbB signaling pathway known to regulate cardiomyocyte viability and function
Use of Human Induced Pluripotent Stem Cell-Derived Cardiomyocytes (hiPSC-CMs) to Monitor Compound Effects on Cardiac Myocyte Signaling Pathways. Liang Guo, et al. Curr Protoc Chem Biol. ;7(3):141-185. PMC4568555, F1

Overview of the key transduction molecules of ErbB signaling pathway known to regulate cardiomyocyte viability and function. ErbB2, ErbB4, AKT, Erk1/2, FOXO3a and CREB were demonstrated as functional proteins in hiPSC-CMs in this unit. Scheme was prepared based on published literature (; ; ; ; ).

Candidate Homo sapiens genes, from OCR of the figure and alias matching: GRB2, PDK1, MTOR, BID, BAX, BAD, FAS
